Organism: Homo sapiens
Source: Almen2009, classes

Members (3):
1. SLC36A2, SLC36A3, SLC36A4

Category: APC;SLC;SLC36